Pathway figure: Terpenoid synthesis pathway from the first flowering stage to the full flowering stage of chestnut
Paper: Metabolome and Transcriptome Combined Reveal the Main Floral Volatile Compounds and Key Regulatory Genes of Castanea mollissima. Xiaomeng Guo, et al. Plants (Basel). 2024 Oct;13(20). PMC11511371, F6
Candidate Homo sapiens genes, from OCR of the figure and alias matching: HMGCS1, HMGA1, PMVK, CTSL, NLN, SUGCT, TPSAB1, MSX2, BAS, ETFA, CAVIN2

Caption: Schematic diagram of terpenoid synthesis pathway from the first flowering stage to the full flowering stage of chestnut. Red indicates the up-regulated genes or VOCs. Blue indicates the down-regulated genes or VOCs
